Pathway figure: Carotenoid biosynthetic pathway found in plants
Paper: ERRATUM. Adv Nutr. 2012 Mar;3(2):255-255. PMC3648730, Figure 1
